One subsystem of iHN637, a genome-scale metabolic model of Clostridium ljungdahlii DSM 13528: 3 reactions and 4 genes.

- Chorismate + L-Glutamine -> 4-amino-4-deoxychorismate + L-Glutamate in the cytosol. 4-amino-4-deoxychorismate synthase (EC 2.6.1.85), encoded by CLJU_RS17720 and CLJU_RS17715. Rhea 11672, 11675; KEGG R01716; MetaNetX MNXR95440.
- 4-amino-4-deoxychorismate -> 4-Aminobenzoate + H+ + Pyruvate in the cytosol. 4-aminobenzoate synthase (EC 4.1.3.38), encoded by CLJU_RS17710. Rhea 16201, 16203; KEGG R05553; MetaNetX MNXR95436.
- ATP + L-Glutamate + 5,6,7,8-Tetrahydrofolate <-> ADP + H+ + Phosphate + Tetrahydrofolyl Glu 2 in the cytosol. TetrahydrofolateL glutamate gamma ligase  ADP forming (EC 6.3.2.17), encoded by CLJU_RS17100. KEGG R00942; MetaNetX MNXR143412.

Genes: CLJU_RS17710, CLJU_RS17720, CLJU_RS17715, CLJU_RS17100

Subsystem: Folate biosynthesis